3-oxo-petroselinoyl-ACPs (cpd22081) in ModelSEED biochemistry

formula C29H52N2O9PRS, charge -2; SMILES *[NH2+][C@@H](COP(=O)([O-])OCC(C)(C)[C@@H](O)C(=O)NCCC(=O)NCCSC(=O)CC(=O)CC/C=C\CCCCCCCCCCC)C(*)=O

Synonyms: a (6Z)-3-oxooctadec-6-enoyl-[acp]; a 3-oxo-petroselinoyl-[acp]; a 3-oxo-petroselinoyl-[acyl-carrier-protein]; a 3-oxo-petroslinoyl-[acp]

MetaCyc 3-oxo-petroselinoyl-ACPs

Formed in:
- 2 H+ + Malonyl-acyl-carrierprotein- + Delta4-hexadecenoyl-ACPs <=> CO2 + ACP + 3-oxo-petroselinoyl-ACPs (rxn24887)
- NADP + R-3-hydroxypetroselinoyl-ACPs <=> NADPH + 3-oxo-petroselinoyl-ACPs (rxn25657, EC 1.1.1.100)
Consumed in:
- NADP + 2 H+ + 3-oxo-petroselinoyl-ACPs <=> NADPH + R-3-hydroxypetroselinoyl-ACPs (rxn38495, EC 1.1.1.100)